2-isopropylmalate synthase (leuA, PA3792); also called Alpha-IPM synthase, Alpha-isopropylmalate synthase

Organism: Pseudomonas aeruginosa PAO1
General function: Involved in 2-isopropylmalate synthase activity
Specific function: Catalyzes the condensation of the acetyl group of acetyl-CoA with 3-methyl-2-oxobutanoate (2-oxoisovalerate) to form 3-carboxy-3-hydroxy-4-methylpentanoate (2-isopropylmalate)

Metabolites:
2-Isopropylmalic acid; 3-Carboxy-3-hydroxy-isocaproate; 3-Methyl-2-oxovaleric acid; a-Ketoisovaleric acid; Acetyl-CoA; alpha-Ketoisovaleric acid; Coenzyme A; Hydrogen ion; Water

Gene Ontology:
Function: 2-isopropylmalate synthase activity; catalytic activity; transferase activity; transferase activity, transferring acyl groups; transferase activity, transferring acyl groups, acyl groups converted into alkyl on transfer
Process: branched chain family amino acid metabolic process; carboxylic acid metabolic process; cellular amino acid and derivative metabolic process; cellular amino acid metabolic process; cellular metabolic process; leucine biosynthetic process; leucine metabolic process; metabolic process; organic acid metabolic process; oxoacid metabolic process